Galactose metabolism in Saccharomyces cerevisiae S288C
Subsystem of iMM904, a genome-scale metabolic model of Saccharomyces cerevisiae S288C. It holds 13 reactions and 12 genes.

1. Alpha D glucoside glucohydrase, EC 3.2.1.20, 3.2.1.22
   D Gal alpha 1 6D Glucose + H2O → D-Galactose + D-Glucose  (cytosol)
   Genes: IMA4 [YJL221C]
   KEGG R06091, R01101; MetaNetX MNXR97317

2. Epimelibiose galactohydrolase, EC 3.2.1.22
   Epimelibiose + H2O ⇌ D-Galactose + D-Mannose  (cytosol)
   Genes: YBR184W
   KEGG R01329, R06142; MetaNetX MNXR97918

3. 1 alpha D Galactosyl myo inositol galactohydrolase, EC 3.2.1.22
   1 alpha D Galactosyl myo inositol + H2O ⇌ D-Galactose + Myo-Inositol  (cytosol)
   Genes: YBR184W
   KEGG R06093, R01194; MetaNetX MNXR99984

4. Galactokinase, EC 2.7.1.6
   ATP + D-Galactose → ADP + Alpha-D-Galactose 1-phosphate + H+  (cytosol)
   Genes: GAL1 [YBR020W]
   Rhea 13556, 13554; KEGG R01092; MetaNetX MNXR99985

5. Galactose 1 phosphate uridylyltransferase, EC 2.7.7.10, 2.7.7.64
   Alpha-D-Galactose 1-phosphate + H+ + UTP ⇌ Diphosphate + UDPgalactose  (cytosol)
   Genes: GAL7 [YBR018C]
   Rhea 14211, 14210; KEGG R00502; MetaNetX MNXR100014

6. UDPglucose 4-epimerase, EC 5.1.3.2
   UDPglucose ⇌ UDPgalactose  (cytosol)
   Genes: GAL10 [YBR019C]
   Rhea 22170, 22168; KEGG R00291; MetaNetX MNXR143428

7. UDPglucose--hexose-1-phosphate uridylyltransferase, EC 2.7.7.12
   Alpha-D-Galactose 1-phosphate + UDPglucose ⇌ D-Glucose 1-phosphate + UDPgalactose  (cytosol)
   Genes: GAL7 [YBR018C]
   Rhea 13989, 13991; KEGG R00955; MetaNetX MNXR143436

8. UTP-glucose-1-phosphate uridylyltransferase (irreversible), EC 2.7.7.9, 2.7.7.64
   D-Glucose 1-phosphate + H+ + UTP ⇌ Diphosphate + UDPglucose  (cytosol)
   Genes: UGP1 [YKL035W] or YHL012W
   Rhea 19889, 19892; KEGG R00289; MetaNetX MNXR143121

9. Galactosylglycerol galactohydrolase, EC 3.2.1.22
   Galactosylglycerol + H2O ⇌ D-Galactose + Glycerol  (cytosol)
   Genes: YBR184W
   KEGG R01104; MetaNetX MNXR100115

10. Melibiitol galactohydrolase, EC 3.2.1.22
   H2O + Melibiitol ⇌ D-Galactose + D-Sorbitol  (cytosol)
   Genes: YBR184W
   KEGG R02926; MetaNetX MNXR101463

11. A-galactosidase (melibiose), EC 3.2.1.22
   H2O + Melibiose → D-Galactose + D-Glucose  (cytosol)
   Genes: YBR184W
   MetaNetX MNXR138470

12. Alpha glucosidase, EC 3.2.1.20
   H2O + Maltose → 2 D-Glucose  (cytosol)
   Genes: MAL32 [YBR299W] or MAL12 [YGR292W] or IMA4 [YJL221C] or IMA1 [YGR287C] or IMA3 [YIL172C] or IMA5 [YJL216C]
   KEGG R00028; MetaNetX MNXR101350

13. Raffinose galactohydrolase, EC 3.2.1.22
   H2O + Raffinose → D-Galactose + Sucrose  (cytosol)
   Genes: YBR184W
   KEGG R01103, R06070; MetaNetX MNXR103419